Organisms with evidence: Arabidopsis thaliana col
Source: MetaCyc

Steps:
1. UDP-α-D-glucose + cellulose => cellulose + UDP (EC 2.4.1.12)
   enzyme: UDP-glucose:1,4-β-D-glucan 4-β-D-glucosyltransferase [Arabidopsis thaliana], encoded by CesA3 (At5g05170), CesA8 (At4g18780), CesA4 (At5g44030), CesA7 (At5g17420), CesA6 (At5g64740), CesA1 (At4g32410)
   enzyme: cellulose synthase [Escherichia coli], encoded by bcsB (b3532) + bcsA (b3533); cofactors: Mg2+; activated by cyclic di-3',5'-guanylate; located in inner membrane (sensu Gram-negative Bacteria)

Genes (8): CesA3, CesA8, CesA4, CesA7, CesA6, bcsB, bcsA, CesA1

This is the pathway cellulose biosynthesis

Identifier: PWY-1001
Pathway class: Primary Cell Wall; Polysaccharide Biosynthesis; Secondary Cell Wall
Expected taxonomic range: Eukaryota; Bacteria
References: PMID 12514238, 11351091, 7462151, 11778054, 2030672

Summary:
Cellulose is the most abundant organic polymer found in nature. It is produced by plants, some animals, algae, fungi, flagellates and bacteria such as Komagataeibacter xylinus, Agrobacterium tumefaciens and Rhizobium spp. [PMID 2030672]. Cellulose is an intrinsic structural component of plant primary and secondary cell walls, building a network with other carbohydrate polymers. Bacteria generally produce cellulose as an extracellular component for mechanical and chemical protection, but it can also be used to facilitate cell adhesion to host tissue [PMID 7462151]. Cellulose accounts for about 20% (by weight) of the plant primary cell walls, and about 50% of the secondary cell walls.

The primary structure of cellulose is a linear array of D-glucose molecules joined by β (1,4) glycosyl linkage. The biosynthesis of cellulose is catalyzed by the cellulose synthase enzyme complex which is visualized as rosettes located in the plasma membrane. It is proposed that each rosette is composed of six subunits, and each rosette subunit in turn is composed of 6 cellulose synthases. Each individual cellulose synthase catalyzes the formation of one glucan chain which then associates with neighbor chains of the same rosette to form cellulose microfibrils [PMID 12514238].

In Arabidopsis the substrate for cellulose synthesis is UDP-glucose channeled from sucrose degradation. At least six cellulose synthase genes were shown to be required in cellulose synthesis in Arabidopsis. CesA1, CesA3, and CesA6 are involved in cellulose biosynthesis in the primary walls. CesA4, CesA7, and CesA8 are involved in cellulose synthesis in the secondary walls. Mutant and mutant complementation analysis indicate that these isoforms of cellulose synthase are not functionally redundant.

It was hypothesized that cellulose synthesis requires a primer, similar to glycogen biosynthesis. Recent work in cotton has shown that sitosterol-β-glucose can serve as a primer. UDP-glucose can be used to form sterol cellodextrins from sitosterol-β-glucose, presumably catalyzed by a cellulose synthase [PMID 11778054].

It has been shown that in addition to cellulose synthase 1,4-β-D-glucan 4-glucanohydrolase is also required in cellulose biosynthesis. It is possibly involved in trimming off defective glucans from the growing microfibrils, or cleaving off the sitosterol-β-glucose primer from the growing glucan chains [PMID 11351091].
